Relations of Homo sapiens HIPK2 in PhosphoSitePlus, through Pathway Commons

HIPK2 changes the state of TP53 [PMID 10581258, 11030628, 11101524, 11300786, 11495913, 11511362 and 115 more].
HIPK2 controls phosphorylation of CBX4 [PMID 17018294, 30317550]; CDKN1B [PMID 10831586, 11726503, 11889117, 12042314, 12093740, 12119282 and 47 more]; CEBPB [PMID 12213825, 16009338, 16714289, 17540774, 18052938, 18647749 and 10 more]; CREB1 [PMID 19690332, 20573984, 23186163, 23814058, 25159151, 25814448 and 2 more]; CTBP1 [PMID 14567915, 15708980, 16984892, 24275569, 27281782]; CTBP2 [PMID 21983960, 24275569, 25659434, 27251275, 27281782]; ELF4 [PMID 30890658]; EP300 [PMID 16917507, 17623675, 18695000, 23782693, 29394256]; HDAC3 [PMID 34244427]; HMGA1 [PMID 2168176, 11145960, 16752910, 17924679, 17960875, 18234856 and 43 more]; KLF3 [PMID 18452278, 18669648, 19276368, 19651622, 20068231, 20363803 and 24 more]; MECP2 [PMID 15302935, 18452278, 18669648, 18707149, 19225110, 19276368 and 38 more]; NOTCH1 [PMID 25344755, 27335110, 27806347, 31605148]; PML [PMID 15093545, 17081983, 19015637, 19664995, 20071362, 20164059 and 13 more]; PPM1D [PMID 22424773, 22617229, 23186163, 23871434, 25850435, 27184836 and 1 more]; RUNX1 [PMID 8668214, 15475366, 16046550, 16917507, 17015473, 17023045 and 13 more]; SIAH2 [PMID 19043406, 22878263, 23000554, 23044042, 23312004, 26751770]; SIRT1 [PMID 15302935, 19107194, 19236849, 19413330, 19664995, 19690332 and 16 more]; SPAST [PMID 18669648, 19690332, 20068231, 21712546, 21983960, 22617229 and 12 more]; TLE1 [PMID 15367661, 19413330, 19664994, 19664995, 19690332, 19956621 and 16 more]; TP53 [PMID 10581258, 11030628, 11101524, 11300786, 11495913, 11740489 and 112 more]; TP63 [PMID 18769144, 19282665, 21602882]; ZBTB4 [PMID 19448668, 20068231, 21712546, 22617229, 23312004, 24719451 and 1 more].
HIPK2 has its phosphorylation controlled by ABL1 [PMID 25944899]; MAP3K7 [PMID 15082531, 15592455, 16464493, 16946300, 17016520, 17360941 and 54 more]; PRKAA1 [PMID 23871434]; PRKAA2 [PMID 23871434]; SRC [PMID 15592455, 16464493, 16946300, 17016520, 17360941, 18083107 and 53 more].